# NHLRC1
Organism: Homo sapiens
Identifier: Q6VVB1
Protein name: E3 ubiquitin-protein ligase NHLRC1

Regulation collected from pathway and interaction resources:
- EPM2A (Laforin) activates NHLRC1 [BioGRID, HINT, IntAct, Lit-BM-17, SIGNOR; PMID 21505799, 26546463, 15930137, 16115820, 18029386, 22578008, 23922729, 26648032, 30041081, 33961781, 18617530]
- EPM2A (Laforin, isoform 9) activates NHLRC1 [BioGRID, HINT, IntAct, Lit-BM-17, SIGNOR; PMID 21505799, 26546463, 15930137, 16115820, 18029386, 22578008, 23922729, 26648032, 30041081, 33961781, 18617530]
- BIRC6+RPS27A complex activates NHLRC1 [SIGNOR; PMID 34199813]
- BIRC6+UBA52 complex activates NHLRC1 [SIGNOR; PMID 34199813]
- BIRC6+UBB complex activates NHLRC1 [SIGNOR; PMID 34199813]
- BIRC6+UBC complex activates NHLRC1 [SIGNOR; PMID 34199813]
- RPS27A+UBE2A complex activates NHLRC1 [SIGNOR; PMID 34199813]
- RPS27A+UBE2B complex activates NHLRC1 [SIGNOR; PMID 34199813]
- RPS27A+UBE2C complex activates NHLRC1 [SIGNOR; PMID 34199813]
- RPS27A+UBE2D1 complex activates NHLRC1 [SIGNOR; PMID 34199813]
- RPS27A+UBE2D2 complex activates NHLRC1 [SIGNOR; PMID 34199813]
- RPS27A+UBE2D3 complex activates NHLRC1 [SIGNOR; PMID 34199813]
- RPS27A+UBE2D4 complex activates NHLRC1 [SIGNOR; PMID 34199813]
- RPS27A+UBE2E1 complex activates NHLRC1 [SIGNOR; PMID 34199813]
- RPS27A+UBE2E2 complex activates NHLRC1 [SIGNOR; PMID 34199813]
- RPS27A+UBE2E3 complex activates NHLRC1 [SIGNOR; PMID 34199813]
- RPS27A+UBE2G1 complex activates NHLRC1 [SIGNOR; PMID 34199813]
- RPS27A+UBE2G2 complex activates NHLRC1 [SIGNOR; PMID 34199813]
- RPS27A+UBE2H complex activates NHLRC1 [SIGNOR; PMID 34199813]
- RPS27A+UBE2I complex activates NHLRC1 [SIGNOR; PMID 34199813]
- RPS27A+UBE2J1 complex activates NHLRC1 [SIGNOR; PMID 34199813]
- RPS27A+UBE2J2 complex activates NHLRC1 [SIGNOR; PMID 34199813]
- RPS27A+UBE2K complex activates NHLRC1 [SIGNOR; PMID 34199813]
- RPS27A+UBE2L3 complex activates NHLRC1 [SIGNOR; PMID 34199813]
- RPS27A+UBE2L5 complex activates NHLRC1 [SIGNOR; PMID 34199813]
- RPS27A+UBE2L6 complex activates NHLRC1 [SIGNOR; PMID 34199813]
- RPS27A+UBE2M complex activates NHLRC1 [SIGNOR; PMID 34199813]
- RPS27A+UBE2N complex activates NHLRC1 [SIGNOR; PMID 34199813]
- RPS27A+UBE2NL complex activates NHLRC1 [SIGNOR; PMID 34199813]
- RPS27A+UBE2Q1 complex activates NHLRC1 [SIGNOR; PMID 34199813]
- RPS27A+UBE2Q2 complex activates NHLRC1 [SIGNOR; PMID 34199813]
- RPS27A+UBE2R2 complex activates NHLRC1 [SIGNOR; PMID 34199813]
- RPS27A+UBE2S complex activates NHLRC1 [SIGNOR; PMID 34199813]
- RPS27A+UBE2T complex activates NHLRC1 [SIGNOR; PMID 34199813]
- RPS27A+UBE2U complex activates NHLRC1 [SIGNOR; PMID 34199813]
- RPS27A+UBE2V1 complex activates NHLRC1 [SIGNOR; PMID 34199813]
- RPS27A+UBE2V2 complex activates NHLRC1 [SIGNOR; PMID 34199813]
- RPS27A+UBE2W complex activates NHLRC1 [SIGNOR; PMID 34199813]
- RPS27A+UBE2Z complex activates NHLRC1 [SIGNOR; PMID 34199813]
- UBA52+UBE2A complex activates NHLRC1 [SIGNOR; PMID 34199813]
- UBA52+UBE2B complex activates NHLRC1 [SIGNOR; PMID 34199813]
- UBA52+UBE2C complex activates NHLRC1 [SIGNOR; PMID 34199813]
- UBA52+UBE2D1 complex activates NHLRC1 [SIGNOR; PMID 34199813]
- UBA52+UBE2D2 complex activates NHLRC1 [SIGNOR; PMID 34199813]
- UBA52+UBE2D3 complex activates NHLRC1 [SIGNOR; PMID 34199813]
- UBA52+UBE2D4 complex activates NHLRC1 [SIGNOR; PMID 34199813]
- UBA52+UBE2E1 complex activates NHLRC1 [SIGNOR; PMID 34199813]
- UBA52+UBE2E2 complex activates NHLRC1 [SIGNOR; PMID 34199813]
- UBA52+UBE2E3 complex activates NHLRC1 [SIGNOR; PMID 34199813]
- UBA52+UBE2G1 complex activates NHLRC1 [SIGNOR; PMID 34199813]
- UBA52+UBE2G2 complex activates NHLRC1 [SIGNOR; PMID 34199813]
- UBA52+UBE2H complex activates NHLRC1 [SIGNOR; PMID 34199813]
- UBA52+UBE2I complex activates NHLRC1 [SIGNOR; PMID 34199813]
- UBA52+UBE2J1 complex activates NHLRC1 [SIGNOR; PMID 34199813]
- UBA52+UBE2J2 complex activates NHLRC1 [SIGNOR; PMID 34199813]
- UBA52+UBE2K complex activates NHLRC1 [SIGNOR; PMID 34199813]
- UBA52+UBE2L3 complex activates NHLRC1 [SIGNOR; PMID 34199813]
- UBA52+UBE2L5 complex activates NHLRC1 [SIGNOR; PMID 34199813]
- UBA52+UBE2L6 complex activates NHLRC1 [SIGNOR; PMID 34199813]
- UBA52+UBE2M complex activates NHLRC1 [SIGNOR; PMID 34199813]
- UBA52+UBE2N complex activates NHLRC1 [SIGNOR; PMID 34199813]
- UBA52+UBE2NL complex activates NHLRC1 [SIGNOR; PMID 34199813]
- UBA52+UBE2Q1 complex activates NHLRC1 [SIGNOR; PMID 34199813]
- UBA52+UBE2Q2 complex activates NHLRC1 [SIGNOR; PMID 34199813]
- UBA52+UBE2R2 complex activates NHLRC1 [SIGNOR; PMID 34199813]
- UBA52+UBE2S complex activates NHLRC1 [SIGNOR; PMID 34199813]
- UBA52+UBE2T complex activates NHLRC1 [SIGNOR; PMID 34199813]
- UBA52+UBE2U complex activates NHLRC1 [SIGNOR; PMID 34199813]
- UBA52+UBE2V1 complex activates NHLRC1 [SIGNOR; PMID 34199813]
- UBA52+UBE2V2 complex activates NHLRC1 [SIGNOR; PMID 34199813]
- UBA52+UBE2W complex activates NHLRC1 [SIGNOR; PMID 34199813]
- UBA52+UBE2Z complex activates NHLRC1 [SIGNOR; PMID 34199813]
- UBB+UBE2A complex activates NHLRC1 [SIGNOR; PMID 34199813]
- UBB+UBE2B complex activates NHLRC1 [SIGNOR; PMID 34199813]
- UBB+UBE2C complex activates NHLRC1 [SIGNOR; PMID 34199813]
- UBB+UBE2D1 complex activates NHLRC1 [SIGNOR; PMID 34199813]
- UBB+UBE2D2 complex activates NHLRC1 [SIGNOR; PMID 34199813]
- UBB+UBE2D3 complex activates NHLRC1 [SIGNOR; PMID 34199813]
- UBB+UBE2D4 complex activates NHLRC1 [SIGNOR; PMID 34199813]
- UBB+UBE2E1 complex activates NHLRC1 [SIGNOR; PMID 34199813]
- UBB+UBE2E2 complex activates NHLRC1 [SIGNOR; PMID 34199813]
- UBB+UBE2E3 complex activates NHLRC1 [SIGNOR; PMID 34199813]
- UBB+UBE2G1 complex activates NHLRC1 [SIGNOR; PMID 34199813]
- UBB+UBE2G2 complex activates NHLRC1 [SIGNOR; PMID 34199813]
- UBB+UBE2H complex activates NHLRC1 [SIGNOR; PMID 34199813]
- UBB+UBE2I complex activates NHLRC1 [SIGNOR; PMID 34199813]
- UBB+UBE2J1 complex activates NHLRC1 [SIGNOR; PMID 34199813]
- UBB+UBE2J2 complex activates NHLRC1 [SIGNOR; PMID 34199813]
- UBB+UBE2K complex activates NHLRC1 [SIGNOR; PMID 34199813]
- UBB+UBE2L3 complex activates NHLRC1 [SIGNOR; PMID 34199813]
- UBB+UBE2L5 complex activates NHLRC1 [SIGNOR; PMID 34199813]
- UBB+UBE2L6 complex activates NHLRC1 [SIGNOR; PMID 34199813]
- UBB+UBE2M complex activates NHLRC1 [SIGNOR; PMID 34199813]
- UBB+UBE2N complex activates NHLRC1 [SIGNOR; PMID 34199813]
- UBB+UBE2NL complex activates NHLRC1 [SIGNOR; PMID 34199813]
- UBB+UBE2Q1 complex activates NHLRC1 [SIGNOR; PMID 34199813]
- UBB+UBE2Q2 complex activates NHLRC1 [SIGNOR; PMID 34199813]
- UBB+UBE2R2 complex activates NHLRC1 [SIGNOR; PMID 34199813]
- UBB+UBE2S complex activates NHLRC1 [SIGNOR; PMID 34199813]
- UBB+UBE2T complex activates NHLRC1 [SIGNOR; PMID 34199813]
- UBB+UBE2U complex activates NHLRC1 [SIGNOR; PMID 34199813]
- UBB+UBE2V1 complex activates NHLRC1 [SIGNOR; PMID 34199813]
- UBB+UBE2V2 complex activates NHLRC1 [SIGNOR; PMID 34199813]
- UBB+UBE2W complex activates NHLRC1 [SIGNOR; PMID 34199813]
- UBB+UBE2Z complex activates NHLRC1 [SIGNOR; PMID 34199813]
- UBC+UBE2A complex activates NHLRC1 [SIGNOR; PMID 34199813]
- UBC+UBE2B complex activates NHLRC1 [SIGNOR; PMID 34199813]
- UBC+UBE2C complex activates NHLRC1 [SIGNOR; PMID 34199813]
- UBC+UBE2D1 complex activates NHLRC1 [SIGNOR; PMID 34199813]
- UBC+UBE2D2 complex activates NHLRC1 [SIGNOR; PMID 34199813]
- UBC+UBE2D3 complex activates NHLRC1 [SIGNOR; PMID 34199813]
- UBC+UBE2D4 complex activates NHLRC1 [SIGNOR; PMID 34199813]
- UBC+UBE2E1 complex activates NHLRC1 [SIGNOR; PMID 34199813]
- UBC+UBE2E2 complex activates NHLRC1 [SIGNOR; PMID 34199813]
- UBC+UBE2E3 complex activates NHLRC1 [SIGNOR; PMID 34199813]
- UBC+UBE2G1 complex activates NHLRC1 [SIGNOR; PMID 34199813]
- UBC+UBE2G2 complex activates NHLRC1 [SIGNOR; PMID 34199813]
- UBC+UBE2H complex activates NHLRC1 [SIGNOR; PMID 34199813]
- UBC+UBE2I complex activates NHLRC1 [SIGNOR; PMID 34199813]
- UBC+UBE2J1 complex activates NHLRC1 [SIGNOR; PMID 34199813]
- UBC+UBE2J2 complex activates NHLRC1 [SIGNOR; PMID 34199813]
- UBC+UBE2K complex activates NHLRC1 [SIGNOR; PMID 34199813]
- UBC+UBE2L3 complex activates NHLRC1 [SIGNOR; PMID 34199813]
- UBC+UBE2L5 complex activates NHLRC1 [SIGNOR; PMID 34199813]
- UBC+UBE2L6 complex activates NHLRC1 [SIGNOR; PMID 34199813]
- UBC+UBE2M complex activates NHLRC1 [SIGNOR; PMID 34199813]
- UBC+UBE2N complex activates NHLRC1 [SIGNOR; PMID 34199813]
- UBC+UBE2NL complex activates NHLRC1 [SIGNOR; PMID 34199813]
- UBC+UBE2Q1 complex activates NHLRC1 [SIGNOR; PMID 34199813]
- UBC+UBE2Q2 complex activates NHLRC1 [SIGNOR; PMID 34199813]
- UBC+UBE2R2 complex activates NHLRC1 [SIGNOR; PMID 34199813]
- UBC+UBE2S complex activates NHLRC1 [SIGNOR; PMID 34199813]
- UBC+UBE2T complex activates NHLRC1 [SIGNOR; PMID 34199813]
- UBC+UBE2U complex activates NHLRC1 [SIGNOR; PMID 34199813]
- UBC+UBE2V1 complex activates NHLRC1 [SIGNOR; PMID 34199813]
- UBC+UBE2V2 complex activates NHLRC1 [SIGNOR; PMID 34199813]
- UBC+UBE2W complex activates NHLRC1 [SIGNOR; PMID 34199813]
- UBC+UBE2Z complex activates NHLRC1 [SIGNOR; PMID 34199813]
- FOXP3 (Forkhead box protein P3) regulates transcription of NHLRC1 [HTRIdb; PMID 20554955]

Intercellular roles and location: intracellular